Pathway figure: Deoxynucleotide salvage and de novo synthesis pathways
Paper: Bioavailability and cytosolic kinases modulate response to deoxynucleoside therapy in TK2 deficiency. Carlos Lopez-Gomez, et al. EBioMedicine. 2019 Aug;46:356-367. PMC6710986, F1
Possible Mus musculus genes, matched automatically to the figure's text: Tk2, Tk1, Dck

Caption: Deoxynucleotide salvage and de novo synthesis pathways. In the deoxynucleotide salvage pathways, thymidine (dThd) is phosphorylated by thymidine kinase 1 (TK1) in cytosol and by thymidine kinase 2 (TK2) in mitochondria. In contrast, deoxycytidine (dCtd) is phosphorylated by deoxycytidine kinase (DCK) in cytosol and by TK2 in mitochondria. The purine nucleosides are phosphorylated by DCK in cytosol and by deoxyguanoside kinase (DGK) in mitochondria. In the de novo pathway, ribonucleoside diphosphates are converted to deoxynucleoside diphosphates by ribonucleotide reductase (RNR). Equilibrative nucleoside transporter 1 (ENT1) and 2 (ENT2) transport pyrimidine and purine nucleosides across mitochondrial membranes. Purine and pyrimidine nucleotide carrier 1 (PNC1) and 2 (PNC2) transport deoxynucleoside diphosphates and deoxynucleoside triphosphates across mitochondrial membranes.
